NRIP2 (nuclear receptor interacting protein 2)
Signalling relations curated in SPIKE. Organism: Homo sapiens.

- Interacts with: SF3A2 [PMID 17332742]